PsrA regulon
Vibrio parahaemolyticus RIMD 2210633, RegPrecise 3

Biological process: Fatty acid degradation
Effector: Oleate
Regulator family: TetR
Regulator locus tag: VP1229
Regulog: PsrA - Vibrionales
Regulator type: Transcription factor
Regulation mode: repressor
Size: 9 genes in 6 operons
Method: comparative genomics reconstruction; positions are relative to the first gene's start codon

Regulated operons:
Operon fadH
  Site: ATGTAAACACCTGTTTGATT at -87 (score 5.5)
  fadH (VP2151): 2,4-dienoyl-CoA reductase [NADPH] (EC 1.3.1.34)
Operon fadB-fadA
  Site: TGTTAAACACTTGTTTAAAA at -175 (score 5.5)
  fadB (VP0030): Enoyl-CoA hydratase (EC 4.2.1.17) / Delta(3)-cis-delta(2)-trans-enoyl-CoA isomerase (EC 5.3.3.8) / 3-hydroxyacyl-CoA dehydrogenase (EC 1.1.1.35) / 3-hydroxybutyryl-CoA epimerase (EC 5.1.2.3)
  fadA (VP0029): 3-ketoacyl-CoA thiolase (EC 2.3.1.16) @ Acetyl-CoA acetyltransferase (EC 2.3.1.9)
Operon fadI-fadJ
  Site: ATTTAAACGCACGTTTGATA at -78 (score 5.6)
  fadI (VP2209): 3-ketoacyl-CoA thiolase (EC 2.3.1.16) @ Acetyl-CoA acetyltransferase (EC 2.3.1.9)
  fadJ (VP2208): Enoyl-CoA hydratase (EC 4.2.1.17) / Delta(3)-cis-delta(2)-trans-enoyl-CoA isomerase (EC 5.3.3.8) / 3-hydroxyacyl-CoA dehydrogenase (EC 1.1.1.35) / 3-hydroxybutyryl-CoA epimerase (EC 5.1.2.3)
Operon mdh
  Site: ATTCATACACCTGTTTTAAA at -348 (score 5.2)
  mdh (VP0583): Malate synthase (EC 2.3.3.9)
Operon psrA-fadE
  Site: TTTCAAACAGTTGTTTAATA at -32 (score 5.5)
  psrA (VP1229): Predicted transcriptional regulator for fatty acid degradation PsrA, TetR family
  fadE (VP1230): Acyl-CoA dehydrogenase, short-chain specific (EC 1.3.99.2)
Operon fadD
  Site: ATTTAAACAAGTGTTTGAGA at -112 (score 5.6)
  fadD (VP0870): Long-chain-fatty-acid--CoA ligase (EC 6.2.1.3)
